calpain inhibitor III
Mus musculus, Comparative Toxicogenomics Database, MeSH C058076

Interactions in context:
- calpain inhibitor III inhibits the reaction [deoxynivalenol results in increased degradation of HSPA5 protein] (PMID 19336499)
- calpain inhibitor III inhibits the reaction [Thioacetamide results in increased expression of NOS2 mRNA] (PMID 15316131)
- calpain inhibitor III inhibits the reaction [lactacystin results in increased cleavage of SPTAN1 protein] (PMID 21683092)
- calpain inhibitor III inhibits the reaction [Thioacetamide results in increased expression of TNF mRNA] (PMID 15316131)
